Caption: Synthesis of conformationally restricted nicotine analogue 13 reported in 2012 by Kristensen and co-workers []. The catalytic species involved in the synthetic pathway are indicated in blue.
Paper: Synthetic Methods for the Preparation of Conformationally Restricted Analogues of Nicotine. Biswajit Panda, et al. Molecules. 2021 Dec;26(24):7544. PMC8706964, SF12
Pathway figure: Synthetic Methods for the Preparation of Conformationally Restricted Analogues of Nicotine
